Reaction: 2 NAD+ + H2O + UDP-N-acetyl-D-glucosamine <-> 2 NADH + 2 H+ + UDP-N-acetyl-2-amino-2-deoxy-D-glucuronate (SABIO-RK)

Pseudomonas aeruginosa: UDP-N-acetylglucosamine 6-dehydrogenase (EC 1.1.1.136), wbpA (P72132). Source: Biochemical characterization of WbpA, a UDP-N-acetyl-D-glucosamine 6-dehydrogenase involved in O-antigen biosynthesis in Pseudomonas aeruginosa PAO1 (PMID 15226302).
  H2O + NAD+ + UDP-N-acetyl-D-glucosamine => UDP-N-acetyl-2-amino-2-deoxy-D-glucuronate + H+ + NADH; rate law Hill Cooperativity; recombinant; pH 7.5, 37 °C; kcat 1.433 ± 0.015 s^-1, Vmax 4.833e-11 ± 5e-13 mol/s, Hill coefficient(UDP-N-acetyl-D-glucosamine) 1.8 ± 0.09, concentration(NAD+) 0.003 M, concentration(UDP-N-acetyl-D-glucosamine) 2.5e-05 to 0.0015 M, S_half(UDP-N-acetyl-D-glucosamine) 9.4e-05 ± 3e-06 M
  UDP-N-acetyl-D-glucosamine + NAD+ + H2O => UDP-N-acetyl-2-amino-2-deoxy-D-glucuronate + NADH + H+; rate law Hill Cooperativity; recombinant; pH 7.5, 37 °C; S_half(NAD+) 0.00022 ± 4e-06 M, Vmax 4.833e-11 ± 5e-13 mol/s, kcat 1.433 ± 0.015 s^-1, Hill coefficient(NAD+) 1.1 ± 0.005, concentration(UDP-N-acetyl-D-glucosamine) 0.0015 M, concentration(NAD+) 5e-05 to 0.003 M